The NEDD4-like HECT E3 subfamily in the regulation of DDR
The role of HECT-type E3 ubiquitin ligases in DNA damage response and repair. Sara Giovannini, et al. Cell Death Discov. 2026;12(NA). PMC12847987, F3

A NEDD4 modulates p53 activity through the ubiquitination of MDM2 and regulates HR repair by targeting PTEN. B NEDD4L affects the response to genotoxic stress by targeting Smad2/3 and promotes apoptosis. It regulates the balance between two DNA repair pathways (HR and NHEJ) by targeting 53BP1. NEDDL4 reduces BER efficacy by targeting OGG1. C ITCH controls proliferation and apoptosis by regulating p63, p73, and c-FLIP levels. D WWP1 modulates cell proliferation, oxidative stress response and SSBs or DSBs repair by targeting p27^Kip1, ΔNp63, TXNIP and JARID1B, while suppressing p53 activity. E WWP2 impairs the SSBs repair through the ubiquitination of PARP1 and the transcriptional arrest at the damage site by targeting RNAPII. F SMURF1 inhibits apoptosis by targeting RhoB. G SMURF2 modulates chromatin architecture and controls the recruitment of DNA repair factors by ubiquitinating RNF20 and RNF168. SMURF1/2 promotes p53 degradation by favoring MDM2 stabilization. H NEDL1 activates p53 signaling, promoting apoptosis. I NEDL2 regulates the DDR via modulation of p73 activity. Arrows indicate activation or promotion of the pathway, while blunt lines denote inhibition

Text mining of the figure suggests these Homo sapiens genes: NEDD4, MDM2, PTEN, WWP2, PARP1, SSB, NEDD4L, SMAD2, SMAD3, OGG1, RHOB, SMURF1, RNF20, SMURF2, RNF168, ITCH, TXNIP, WWP1
